MNXR96187: UDP-GlcNAc:betaGal beta-1,3-N-acetylglucosaminyltransferase 3, Golgi apparatus

Reaction: UDP (MNXM1102128) + Gal-Gal-Gal-Gal-Gal-Glc-Cer (homo sapiens) (MNXM8628) = UDP-alpha-D-galactose (MNXM1104754) + Gal-Gal-Gal-Gal-Glc-Cer (homo sapiens) (MNXM11615)
Not balanced or not checked.

The same reaction in each source database:
- BiGG B3GNT33g (UDP-GlcNAc:betaGal beta-1,3-N-acetylglucosaminyltransferase 3, Golgi apparatus): H+ + Gal-Gal-Gal-Gal-Gal-Glc-Cer (homo sapiens) + UDP C9H11N2O12P2 = UDPgalactose + Gal-Gal-Gal-Gal-Glc-Cer (homo sapiens)
